Olfr772 (MGI:MGI:3030606)
Organism: Mus musculus
Type: Gene Ontology causal activity model

Annotated activities:
- Or6c203 acts causally upstream of or within G protein-coupled receptor signaling pathway [sequence alignment: PMID 14611657]
- Or6c203 acts causally upstream of or within sensory perception of smell [sequence alignment: PMID 14611657]
- Or6c203 has olfactory receptor activity [sequence alignment: PMID 14611657]
Other statements:
- Or6c203 (located in membrane) [sequence alignment: PMID 14611657]